Organism: Homo sapiens
Source: KEGG-PC, pathway

Members (17):
A8K7J7, AKR1B1, B4DDQ8, B4GALT1, G6PC2, GALE, GALT, GANC, GCK, GLA, GLB1, LCT, PFKP, Q53Y25, SI, UGP2, V9HWE7

Category: Galactose metabolism